L-leucine zwitterion (Homo sapiens): relations recorded in HumanCyc
Pathway Commons derived these pairs by rule from the database's reactions. Any PMIDs belong to those reactions, and may not test the pair.

L-leucine zwitterion is used to produce Fructosyl leucine.
L-leucine zwitterion reacts with aldehydo-D-glucose.